We 201
Rattus norvegicus, Comparative Toxicogenomics Database, MeSH C006065

Effects on cell and tissue processes:
- [Selenium deficiency affects phospholipid metabolic process] which results in decreased abundance of We 201, in Heart (PMID 38796086)
- [[Selenium deficiency co-treated with T-2 Toxin] affects phospholipid metabolic process] which results in increased abundance of We 201, in Heart (PMID 38796086)
